PSMB7: pathway-derived functional interactions
Reactome functional interaction network. Organism: Homo sapiens.

PSMB7 acts on [catalysis] AMER1, ANAPC1, ANAPC10, ANAPC11, ANAPC15, ANAPC16, ANAPC2, ANAPC4, ANAPC5, ANAPC7, APC, APOBEC3G, AURKA, AURKB, AXIN1, AXIN2, BIRC2, BIRC3, BTRC, BUB1B, BUB3, CCDC22, CCND1, CCNE1, CCNE2, CD4, CD40, CD40LG, CDC16, CDC20, CDC23, CDC25A, CDC26, CDC27, CDC6, CDK1, CDK2, CDKN1A, CDKN1B, CFTR, CKS1B, COMMD1, COP1, CRY1, CRY2, CSNK1A1, CTNNB1, CUL1, CUL2, CUL3, CUL5, DVL1, DVL2, DVL3, EGLN1, EGLN3, ELOB, ELOC, EPAS1, FBXL7, FBXO5, FZR1, GLI1, GLI2, GLI3, GMNN, GSK3B, GTSE1, HECW1, HIF1A, HIF3A, HIVEP3, HNRNPD, ITCH, KLHL12, LIMD1, LTA, LTB, LTBR, MAD2L1, MAP3K14, MAPK6, NF1, NFE2L2, NFKB1, NFKB2, NFKBIA, NFKBIB, NFKBIE, NOTCH4, NUMB, OAZ1, OAZ2, OAZ3, ODC1, ORC1, PAK2, PER1, PER2, PLK1, PRICKLE1, PTEN, PTTG1, RB1, RBX1, REL, RELA, RELB, RNF146, ROBO3, RPS27A, RUNX2, RUNX3, SHH, SKP1, SKP2, SMURF2, SPOP, SPRED1, SUFU, TNF, TNFRSF11A, TNFRSF12A, TNFRSF13C, TNFRSF1B, TNFSF11, TNFSF12, TNFSF13B, TNFSF14, TNKS, TNKS2, TP53, TP73, TRAF2, TRAF3, UBA52, UBB, UBC, UBE2C, UBE2D1, UBE2E1, UBE2S, UBXN7, VHL, WWP1, ZSWIM8.
PSMB7 is functionally linked, without direction, to [same complex, shared input] ADRM1, NEDD8, NUB1, POMP, PSMA1, PSMA2, PSMA3, PSMA4, PSMA5, PSMA6, PSMA7, PSMA8, PSMB1, PSMB10, PSMB11, PSMB2, PSMB3, PSMB4, PSMB5, PSMB6, PSMB8, PSMB9, PSMC1, PSMC2, PSMC3, PSMC4, PSMC5, PSMC6, PSMD1, PSMD11, PSMD12, PSMD13, PSMD14, PSMD2, PSMD3, PSMD6, PSMD7, PSMD8, PSME1, PSME2, PSME3, PSME4, PSMF1, PSMG1, PSMG2, RIPPLY2, SEM1, TBX6, UBD, UCHL5, USP14.
PSMB7 is functionally linked, without direction, to [shared input] PAAF1, PSMD10, PSMD4, PSMD5, PSMG3, PSMG4.